Reactions and enzymes of one metabolic pathway
- choline kinase (EC 2.7.1.32) [Homo sapiens CHKA, CHKB; Mus musculus Chka, Chkb; Saccharomyces cerevisiae S288C CKI1; Arabidopsis thaliana CK1, At1g74320, At4g09760]; ethanolamine kinase (EC 2.7.1.82) [Homo sapiens CHKA, CHKB, ETNK1, ETNK2; Mus musculus Chka, Chkb, Etnk1, Etnk2; Saccharomyces cerevisiae S288C EKI1; Arabidopsis thaliana EMB1187]: ATP + choline = ADP + phosphocholine
   note: natural substrates
   ids: KEGG R01021; MetaCyc CHOLINE-KINASE-RXN; SABIO-RK 1310; BRENDA BR47772
- choline-phosphate cytidylyltransferase (EC 2.7.7.15) [Homo sapiens PCYT1A, PCYT1B; Mus musculus Pcyt1a, Pcyt1b; Saccharomyces cerevisiae S288C PCT1; Arabidopsis thaliana CCT1, CCT2]; N-methylphosphoethanolamine cytidylyltransferase (EC 2.7.7.57): CTP + phosphocholine = diphosphate + CDP-choline
   note: natural substrates
   ids: KEGG R01890; MetaCyc 2.7.7.15-RXN; SABIO-RK 1949; BRENDA BR47864
-  (EC 2.7.1.M15): CDP-choline + glycoconjugate = phosphorylcholine-glycoconjugate + CMP + H+
   note: natural substrates
   ids: MetaCyc RXN-18687
Gene names in square brackets are Swiss-Prot proteins with that EC number.

Pathway: cell-surface glycoconjugate-linked phosphocholine biosynthesis (MetaCyc pathway; reactions matched in BKMS-react)